# CG3160, CG3160 gene product from transcript CG3160-RA (Drosophila melanogaster)

Lipid-related gene in the LIPID MAPS Proteome Database (LMP008962). Gene ID 31487. UniProt Q9W495.

Synonyms: Dmel\CG3160
Alternate names: CG3160; CG3160-PA
Map Location: 5A12-5A13
EC Number: 3.1.-.-
Function: Involved in inositol deacylation of GPI-anchored proteins. {ECO:0000250}.
Similarity: Belongs to the GPI inositol-deacylase family. {ECO:0000305}.
Subcellular Location: Endoplasmic reticulum membrane {ECO:0000250}; Multi-pass membrane protein {ECO:0000250}.
KEGG pathways: Glycosylphosphatidylinositol(GPI)-anchor biosynthesis; Metabolic pathways
GO function: nuclease activity (ISS); phosphoric ester hydrolase activity (ISS)
GO process: GPI anchor metabolic process (IEA); intracellular protein transport (IEA); myo-inositol transport (ISS); nucleic acid phosphodiester bond hydrolysis (ISS)
GO component: endoplasmic reticulum (ISS); integral component of membrane (IEA)
Domains: Alpha/Beta hydrolase fold; GPI inositol-deacylase PGAP1-like